(GlcA)2 (Man)7 (Xyl)1
KEGG glycan G04911

Properties
Mass: 1637.4
Composition: (GlcA)2 (Man)7 (Xyl)1

Cross-references
CCSD
GlyTouCan: G11508WW
JCGGDB: JCGG-STR011289
